iAF1260: Methionine Metabolism
Organism: Escherichia coli str. K-12 substr. MG1655
14 reactions and 14 genes.

1. Homoserine O-succinyltransferase, EC 2.3.1.46
   L-Homoserine + Succinyl-CoA -> CoA + O-Succinyl-L-homoserine  (cytosol)
   Genes: metA [b4013]

2. O-succinylhomoserine lyase (L-cysteine), EC 2.5.1.48
   L-Cysteine + O-Succinyl-L-homoserine -> L-Cystathionine + H+ + Succinate  (cytosol)
   Genes: metB [b3939]

3. Cystathionine b-lyase, EC 4.4.1.8
   L-Cystathionine + H2O -> L-Homocysteine + Ammonium + Pyruvate  (cytosol)
   Genes: metC [b3008] or malY [b1622]

4. Homocysteine S-methyltransferase, EC 2.1.1.10
   S-Adenosyl-L-methionine + L-Homocysteine -> S-Adenosyl-L-homocysteine + H+ + L-Methionine  (cytosol)
   Genes: mmuM [b0261]

5. S-adenosylhomocysteine nucleosidase, EC 3.2.2.9
   S-Adenosyl-L-homocysteine + H2O -> Adenine + S-Ribosyl-L-homocysteine  (cytosol)
   Genes: mtn [b0159]

6. S-ribosylhomocysteine cleavage enzyme, EC 4.4.1.21
   S-Ribosyl-L-homocysteine -> 4,5-dihydroxy-2,3-pentanedione + L-Homocysteine  (cytosol)
   Genes: luxS [b2687]

7. 4,5-dihydroxy-2,3-pentanedione cyclization (spontaneous)
   4,5-dihydroxy-2,3-pentanedione -> H2O + 4-hydroxy-5-methyl-3(2H)-furanone  (cytosol)
   Genes: none (spontaneous)

8. Homocysteine Methyltransferase, EC 2.1.1.10
   L-Homocysteine + S-Methyl-L-methionine -> H+ + 2 L-Methionine  (cytosol)
   Genes: mmuM [b0261]

9. Methionine adenosyltransferase, EC 2.5.1.6
   ATP + H2O + L-Methionine -> S-Adenosyl-L-methionine + Phosphate + Diphosphate  (cytosol)
   Genes: metK [b2942]

10. Methionine oxidation (spontaneous)
   Hydrogen peroxide + L-Methionine -> H2O + L-Methionine Sulfoxide  (cytosol)
   Genes: none (spontaneous)

11. L-methionine-S-oxide reductase, EC 1.8.4.14, 1.8.4.13
   L-Methionine Sulfoxide + Reduced thioredoxin -> H2O + L-Methionine + Oxidized thioredoxin  (cytosol)
   Genes: (trxA [b3781] and msrA [b4219]) or (trxC [b2582] and msrA [b4219])

12. Methionine oxidation 2 (spontaneous)
   Hydrogen peroxide + L-Methionine -> H2O + L-methionine-R-sulfoxide  (cytosol)
   Genes: none (spontaneous)

13. L-methionine-R-sulfoxide reductase, EC 1.8.4.14
   L-methionine-R-sulfoxide + Reduced thioredoxin -> H2O + L-Methionine + Oxidized thioredoxin  (cytosol)
   Genes: (trxA [b3781] and msrB [b1778]) or (msrB [b1778] and trxC [b2582])

14. Methionine synthase, EC 2.1.1.13
   5-Methyltetrahydrofolate + L-Homocysteine -> H+ + L-Methionine + 5,6,7,8-Tetrahydrofolate  (cytosol)
   Genes: metE [b3829] or metH [b4019]

Genes: mtn, metC, malY, mmuM, metA, metK, metE, metH, trxA, msrA, trxC, msrB, luxS, metB